Regulon: BfrR regulon
Species: Chloroflexus aggregans DSM 9485
Database: RegPrecise 3
Biological process: Fructooligosaccharides utilization
Regulator family: LacI
Regulator locus tag: Cagg_3715
Regulog: BfrR - Chloroflexia
Regulator type: Transcription factor
Regulation mode: repressor
Size: 5 genes in 1 operons
Method: comparative genomics reconstruction; positions are relative to the first gene's start codon

Regulated operons:
Operon bfrR-bfrE-bfrF-bfrG-bfrA
  Site: GTCAATGGACGACCAATCTC at -46 (score 6.4)
  bfrR (Cagg_3715): Predicted transcriptional regulator for fructooligosaccharides utilization, LacI family
  bfrE (Cagg_3716): Fructooligosaccharides ABC transporter, substrate-binding protein
  bfrF (Cagg_3717): Fructooligosaccharides ABC transporter, permease protein 1
  bfrG (Cagg_3718): Fructooligosaccharides ABC transporter, permease protein 2
  bfrA (Cagg_3719): Beta-fructosidases (EC 3.2.1.26)
